Nucleotide metabolism

Organism: Homo sapiens
Source: Reactome R-HSA-15869; GO: nucleobase-containing small molecule metabolic process (GO:0055086)

Part of: Metabolism
Sub-pathways:
- Nucleotide catabolism
- Interconversion of nucleotide di- and triphosphates
- Nucleotide salvage
- Nucleotide biosynthesis

Nucleotides and their derivatives are used for short-term energy storage (ATP, GTP), for intra- and extra-cellular signaling (cAMP; adenosine), as enzyme cofactors (NAD, FAD), and for the synthesis of DNA and RNA. Most dietary nucleotides are consumed by gut flora; the human body's own supply of these molecules is synthesized de novo. Additional metabolic pathways allow the interconversion of nucleotides, the salvage and reutilization of nucleotides released by degradation of DNA and RNA, the catabolism of excess nucleotides, and the transport of these molecules between the cytosol and the nucleus (Rudolph 1994). These pathways are regulated to control the total size of the intracellular nucleotide pool, to balance the relative amounts of individual nucleotides, and to couple the synthesis of deoxyribonucleotides to the onset of DNA replication (S phase of the cell cycle).
These pathways are also of major clinical interest as they are the means by which nucleotide analogues used as anti-viral and anti-tumor drugs are taken up by cells, activated, and catabolized (Weilin and Nordlund 2010). As well, differences in nucleotide metabolic pathways between humans and aplicomplexan parasites like Plasmodium have been exploited to design drugs to attack the latter (Hyde 2007).
The movement of nucleotides and purine and pyrimidine bases across lipid bilayer membranes, mediated by SLC transporters, is annotated as part of the module "transmembrane transport of small molecules".
References, PMID: 8283301, 17266529, 20494131

Genes (sub-pathways included) (98): ADA, ADK, ADPRM, ADSL, ADSS1, ADSS2, AGXT2, AK1, AK2, AK4, AK5, AK6, AK7, AK8, AK9, AMPD1, AMPD2, AMPD3, APRT, ATIC, CAD, CDA, CMPK1, CTPS1, CTPS2, DCK, DCTD, DCTPP1, DGUOK, DHODH, DNPH1, DPYD, DPYS, DTYMK, DUT, ENTPD1, ENTPD2, ENTPD3, ENTPD4, ENTPD5, ENTPD6, ENTPD7, ENTPD8, GART, GDA, GLRX, GMPR, GMPR2, GMPS, GSR, GUK1, HPRT1, IMPDH1, IMPDH2, ITPA, MAPDA, NME1, NME2, NME3, NME4, NME6, NT5C, NT5C1A, NT5C1B, NT5C2, NT5C3A, NT5E, NT5M, NUDT1, NUDT13, NUDT15, NUDT16, NUDT18, NUDT5, NUDT9, PAICS, PFAS, PNP, PPAT, PUDP, RRM1, RRM2, RRM2B, SAMHD1, TK1, TK2, TXN, TXNRD1, TYMP, TYMS, UCK1, UCK2, UCKL1, UMPS, UPB1, UPP1, UPP2, XDH